Automatic matches of the figure's words to Homo sapiens gene names (unchecked): STAT3, RAC1, FAS, NPR1, BAX

Caption: Crosstalk of signaling pathways under butyrate influence. Butyrate can inhibit VEGF through HDACs, which results in decreased VEGFR-mediated angiogenesis. Decreased VEGF also leads to decreased cell-cycle/cell proliferation mediated by Akt and metastasis by its receptor NPR-1. Decreased Akt also results in increased Bax/Bcl-2 ratio and thus increased apoptosis. Decreased Akt could also contribute decreased IL-6 and IL-17 by butyrate. Apoptosis could also be caused by signaling from Fas/FasL and butyrate receptors GPRs. GPRs crosstalks with Fas/FasL through promoting TNF-alpha secretion. They also activate p38 MAPK to cause apoptosis. Butyrate can also block MiR-106B and MiR-17-92a to decrease cell cycle/cell proliferation. Inhibition of HDACs and inflammation by butyrate result in decreased activity of the STAT3 pathway, which also contributes to cell proliferation, survival and metastasis through its downstream. Butyrate activates PKC and Wnt to cause cell differentiation. Wnt can also activate the PKC pathway to form crosstalk. Abbreviations: Akt, protein kinase B; Bcl-2, B-cell lymphoma 2; Bax, Bcl-2-associated X protein; HDACs, histone deacetylase; IL-6, interleukin 6; IL-17, interleukin 17; NPR1, neuropilin 1; PKC, protein kinase C; Rac1, Ras-related C3 botulinum toxin substrate 1; STAT3, signal transducer and activator of transcription 3; TNF-alpha, tumor necrosis factor-alpha; VEGF, vascular endothelial growth factor.
Paper: Effects of Intestinal Microbial–Elaborated Butyrate on Oncogenic Signaling Pathways. Jiezhong Chen, et al. Nutrients. 2019 May;11(5):1026. PMC6566851, F8
Pathway figure: Crosstalk of signaling pathways under butyrate influence
